Transport systems of one family in the Transporter Classification Database (β-Barrel Porins).

Putative porin of 169 aas with 1 N-terminal TMS.
Example: Putative porin of Idiomarina baltica
Protein: EAQ31751.1 - hypothetical protein OS145_06604 - Idiomarina baltica OS145

Outer membrane β-barrel putative porin of 170 aas and 1 N-terminal TMS.
Example: Porin of Thalassotalea fonticola
Protein: WP_348397723.1 - outer membrane beta-barrel protein - Thalassotalea fonticola - 1 TMS

Putative porin of 174 aas with 1 N-terminal TMS.
Example: Porin of Brevundimonas fluminis
Protein: WP_125256016.1 - porin family protein - Brevundimonas fluminis - 1 TMS

Putative porin of 171 aas with 1 N-terminal TMS.
Example: Porin of Unclassified Limnobacter
Protein: WP_291715455.1 - MULTISPECIES: porin family protein - unclassified Limnobacter - 1 TMS

Putative porin of 173 aas and 1 N-terminal TMS.
Example: Porin of Ramlibacter sp.
Protein: HEY0823471.1 - MAG TPA: porin family protein - Ramlibacter sp. - 1 TMS

This is The Outer Membrane beta-Barrel Porin (OMPP) Family (TC 1.B.87).